EGLN2: pathway-derived functional interactions
Reactome functional interaction network. Organism: Homo sapiens.

EGLN2 acts on [activation, catalysis] EPAS1, HIF1A.
EGLN2 acts on [catalysis] HIF3A.
EGLN2 is acted on by [expression control] ARNT, USF1.
EGLN2 is functionally linked, without direction, to [same complex] OS9.